Regulon: CalR regulon
Species: Shewanella sp W3-18-1
Database: RegPrecise 3
Biological process: Utilization of aromatic compounds
Regulator family: TetR
Regulator locus tag: Sputw3181_0964
Regulog: CalR - Shewanellaceae
Regulator type: Transcription factor
Regulation mode: repressor
Size: 2 genes in 1 operons
Method: comparative genomics reconstruction; positions are relative to the first gene's start codon

Regulated operons:
Operon calB-calR
  Site: AACCGACTAATCAGTCGGTA at -104 (score 6.9)
  calB (Sputw3181_0965): Probable coniferyl aldehyde dehydrogenase (EC 1.2.1.68)
  calR (Sputw3181_0964): Transcriptional regulator, TetR family
